1-nitronaphthalene
Mus musculus, Comparative Toxicogenomics Database, MeSH C016614

Interactions in context:
- CYP2F2 protein results in increased abundance of 1-nitronaphthalene metabolite (PMID 15509722)
